Microprocessor complex subunit DGCR8 (gene DGCR8, UniProt A6QR44, BMDBP01567)

Organism: Bos taurus
Type: enzyme
General function: Involved in double-stranded RNA binding
Specific function: Component of the microprocessor complex that acts as a RNA- and heme-binding protein that is involved in the initial step of microRNA (miRNA) biogenesis. Component of the microprocessor complex that is required to process primary miRNA transcripts (pri-miRNAs) to release precursor miRNA (pre-miRNA) in the nucleus. Within the microprocessor complex, DGCR8 function as a molecular anchor necessary for the recognition of pri-miRNA at dsRNA-ssRNA junction and directs DROSHA to cleave 11 bp away form the junction to release hairpin-shaped pre-miRNAs that are subsequently cut by the cytoplasmic DICER to generate mature miRNAs. The heme-bound DGCR8 dimer binds pri-miRNAs as a cooperative trimer (of dimers) and is active in triggering pri-miRNA cleavage, whereas the heme-free DGCR8 monomer binds pri-miRNAs as a dimer and is much less active. Both double-stranded and single-stranded regions of a pri-miRNA are required for its binding. Specifically recognizes and binds N6-methyladenosine (m6A)-containing pri-miRNAs, a modification required for pri-miRNAs processing (By similarity). Involved in the silencing of embryonic stem cell self-renewal (By similarity).

Associated metabolites
Iron; Heme